Tetracycline biosynthesis in an unnamed organism
Subsystem of hp26695 (BioModels MODEL2404260001), a genome-scale metabolic model of an unnamed organism. It holds 1 reaction and 4 genes.
The model assigns no subsystems; reactions are grouped by the KEGG pathway of their KEGG reaction, so a group may be only a fragment of its pathway.

1. Acetyl-CoA carboxylase (ACCOAC), EC 6.4.1.2
   Bicarbonate + Acetyl-CoA + ATP C10H12N5O13P3 -> Malonyl CoA + ADP C10H12N5O10P2 + H+ + Phosphate  (cytosol)
   Genes: accA and accD and HP0371 and HP0370
   KEGG R00742

Genes: accA, accD, HP0371, HP0370